NOSTRIN mediated eNOS trafficking

Organism: Homo sapiens
Source: Reactome R-HSA-203641; GO: nitric oxide metabolic process (GO:0046209)

Parent pathway: Metabolism of nitric oxide: NOS3 activation and regulation

eNOS traffic inducer (NOSTRIN) is a novel 506-amino acid eNOS-interacting protein. Along with a decrease in eNOS activity, NOSTRIN causes translocation of eNOS from the plasma membrane to intracellular vesicular structures. NOSTRIN functions as an adaptor protein through homotrimerization and recruitment of eNOS, dynamin-2, and N-WASP to its SH3 domain. Studies indicated that NOSTRIN may facilitate vesicle fission and endocytosis of eNOS by coordinating the function of dynamin and N-WASP, which in turn, recruits the Arp2/3 complex, initiating actin filament polymerization. Overall, this process is thought to occur via caveolar endocytosis.
Evidence (PubMed): 16722822, 12446846, 12842859, 16234328

Steps in order:

Step 1. eNOS:Caveolin-1 complex binds to Nostrin
eNOS interacts with the SH3 domain of NOSTRIN (positions 434-506). Caveolin-1 also binds directly to NOSTRIN (residues 323-434), thus allowing formation of a ternary complex.
Inputs: NOSTRIN homotrimer + eNOS:Caveolin-1
Outputs: eNOS:Caveolin-1:NOSTRIN complex
Location: plasma membrane
Enzyme or catalyst: NOSTRIN homotrimer, cargo receptor activity
Where:
  NOSTRIN homotrimer = complex of 3 NOSTRIN
  eNOS:Caveolin-1 = complex of palmitoylated, myristoylated eNOS dimer, CAV1
  palmitoylated, myristoylated eNOS dimer = complex of 2 ferroheme, 2 FAD(3-), 2 FMN, Zn2+, 2 2xPalmC-MyrG-NOS3
  ferroheme = ferroheme b(2-)
  2xPalmC-MyrG-NOS3: with S-palmitoyl-L-cysteine at 15, S-palmitoyl-L-cysteine at 26, N-myristoylglycine at 2
  eNOS:Caveolin-1:NOSTRIN complex = complex of NOSTRIN homotrimer, eNOS:Caveolin-1
Evidence (PubMed): 12446846, 16807357
Follows, from another pathway: eNOS associates with Caveolin-1 (in eNOS activation)
Leads to: step 2

Step 2. eNOS:Caveolin-1:NOSTRIN complex binds dynamin-2
NOSTRIN binds to dynamin via its SH3 domain.
Inputs: DNM2 + eNOS:Caveolin-1:NOSTRIN complex
Outputs: eNOS:Caveolin-1:NOSTRIN:Dynamin-2
Location: plasma membrane
Enzyme or catalyst: eNOS:Caveolin-1:NOSTRIN complex, cargo adaptor activity (active unit: NOSTRIN homotrimer)
Where:
  eNOS:Caveolin-1:NOSTRIN:Dynamin-2 = complex of NOSTRIN homotrimer, palmitoylated, myristoylated eNOS dimer, CAV1, DNM2
Evidence (PubMed): 16722822, 16234328
Leads to: step 3

Step 3. eNOS:Caveolin-1:NOSTRIN:dynamin-2 complex binds N-WASP
NOSTRIN interacts with the actin nucleation promoting factor N-WASP by means of its SH3 domain.
Inputs: WASL [cytosol] + eNOS:Caveolin-1:NOSTRIN:Dynamin-2 [plasma membrane]
Outputs: eNOS:Caveolin-1:NOSTRIN:dynamin-2:N-WASP [plasma membrane]
Enzyme or catalyst: eNOS:Caveolin-1:NOSTRIN:Dynamin-2 [plasma membrane], cargo adaptor activity (active unit: NOSTRIN homotrimer)
Where:
  eNOS:Caveolin-1:NOSTRIN:dynamin-2:N-WASP = complex of NOSTRIN homotrimer, WASL, palmitoylated, myristoylated eNOS dimer, CAV1, DNM2
Evidence (PubMed): 16722822, 16234328, 16807357
Leads to: step 4

Step 4. NOSTRIN mediated translocation of eNOS from plasma membrane
NOSTRIN translocates eNOS from the plasma membrane to intracellular vesicular structures. NOSTRIN internalization of eNOS is proposed to occur via vesicle fission and caveolar transport through cooperation with dynamin and N-WASP.
Inputs: eNOS:Caveolin-1:NOSTRIN:dynamin-2:N-WASP [plasma membrane]
Outputs: eNOS:Caveolin-1:NOSTRIN:dynamin-2:N-WASP [endocytic vesicle membrane]
Evidence (PubMed): 16807357

Participating genes (5): CAV1, DNM2, NOS3, NOSTRIN, WASL